Reaction: MSmB + H2O <-> GlcN-Ins + AcCySmB (SABIO-RK)

Mycobacterium smegmatis: enzyme (EC 3.5.1.115).
  MSmB + H2O => GlcN-Ins + AcCySmB; rate law Michaelis-Menten; pH 7.5, 30 °C; kcat 8 ± 1 s^-1, Km(MSmB) 9.5e-05 ± 8e-06 M, concentration(MSmB) 1e-06 to 0.003 M